Differential vulnerability of neurons in Huntington's disease: The role of cell type-specific features
Differential vulnerability of neurons in Huntington's disease: The role of cell type-specific features. Ina Han, et al. J Neurochem. ;113(5):1073-1091. PMC2890032, F1

A subset of projection neurons in the striatum and the cortex (represented by dashed lines) are particularly vulnerable in HD. These include medium spiny neurons (MSNs, pink dashed lines) of the striatum and large pyramidal projection neurons in cortical layers V, VI and III of the cerebral cortex (gray dashed lines). MSNs in the “indirect pathway” of the basal ganglia project to the external segment of the globus pallidus (GPe) and are affected early in the course of the disease. As HD progresses, MSNs projecting to the internal segment of the globus pallidus (GPi) via the “direct pathway” and cortical pyramidal cells projecting to the striatum are also impaired. Remarkably, most interneurons in both the striatum (pink solid lines) and the cerebral cortex (gray solid lines) are largely spared. This morphological and functional difference has been proposed to play a role in the differential vulnerability of neurons observed in HD (), as well as other neurodegenerative diseases (, , ). Abbreviations: STN: subthalamic nucleus; GPe: external globus pallidus; GPi: internal globus pallidus; SN: substantia nigra.

Text mining of the figure suggests these Homo sapiens genes: EEF1A2, GPI, GYPE
